Type: protein
Organism: Homo sapiens

Curated causal relations that act on it:
FERMT3 (Fermitin family homolog 3) up-regulates the activity of [this protein] by binding.
  Evidence (PMID 18278053; Mus musculus, blood platelet, RAW-264.7 cell): Mechanistically, Kindlin-3 can directly bind to regions of beta-integrin tails distinct from those of Talin and trigger integrin activation. We have therefore identified Kindlin-3 as a novel and essential element for platelet integrin activation in hemostasis and thrombosis Kindlin-3 was also able to interact with the wild-type beta1 and beta3 integrin tails (Fig. 3c), in the presence and absence of Talin1 (Supplementary Fig. 3 online), and the F3 subdomain of Kindlin-3 was sufficient for this interaction and this interaction occurred in a direct manner

Kindlin (protein family: FERMT3, FERMT2, FERMT1) up-regulates the activity of [this protein] by binding.
  Evidence (PMID 29544897; Homo sapiens): Kindlins bind with β-integrin cytoplasmic tails and execute broad biological functions including directed cell migration, proliferation, differentiation and survival.

PLAUR (Urokinase plasminogen activator surface receptor) up-regulates the activity of [this protein] by binding.
  Evidence (PMID 27383564; Homo sapiens): Recent evidence suggests that the activation of b3 integrin in podocytes mediates uPAR-induced cellular events leading to proteinuria

SPP1 (Osteopontin) up-regulates the activity of [this protein] by binding.
  Evidence (PMID 40993391; Homo sapiens, mesenchymal cell, pancreatic ductal carcinoma cell): SPP1 bound the CD61 receptor on mesenchymal PDAC cells to induce Bmp2 and Grem1 expression

TLN1 (Talin-1) up-regulates the activity of [this protein] by binding.
  Evidence (PMID 19118207; Mus musculus): Over the past 10 years, the binding of talin to the cytoplasmic tail of integrin-β subunits has been established to have a key role in integrin activation. Binding of the phosphotyrosinebinding (PTB)-domain-like subdomain of the protein 4.1, ezrin, radixin, moesin (FERM) domain of talin to the conserved WxxxNP(I/L)Y motif of the β-integrin tail permits additional weaker interactions between talin and the membrane-proximal region of the tail that trigger integrin activation, probably through the disruption of inhibitory interactions between α- and β-subunit cytoplasmic tails.

DOK1 (Docking protein 1) down-regulates the activity of [this protein] by binding.
  Evidence (PMID 19118207; Homo sapiens): Integrins also bind to many PTBdomain-containing proteins (Calderwood et al., 2003) – including Dok1 and integrincytoplasmic-domain-associated protein 1 (ICAP1) – and these can compete with talin for binding to integrin and so can impair activation

ITGB1BP1 (Integrin beta-1-binding protein 1) down-regulates the activity of [this protein] by binding.
  Evidence (PMID 19118207; Homo sapiens): Integrins also bind to many PTBdomain-containing proteins (Calderwood et al., 2003) – including Dok1 and integrincytoplasmic-domain-associated protein 1 (ICAP1) – and these can compete with talin for binding to integrin and so can impair activation

RGS6 (Regulator of G protein signaling 6) down-regulates [this protein] by binding.
  Evidence (PMID 17609107; Homo sapiens): Numb binds to integrin-betas and localizes to clathrin-coated structures

AKT (protein family: AKT1, AKT2, AKT3) down-regulates the activity of [this protein] by phosphorylation at Thr779 (LYKEATStFTNITYR).
  Evidence (PMID 10896934; in vitro): Threonine phosphorylation of the beta 3 integrin cytoplasmic tail, at a site recognized by PDK1 and Akt/PKB in vitro, regulates Shc binding. We recently observed that phosphorylation of a threonine (Thr-753), six amino acids proximal to tyrosine 759 in beta(3) of the platelet specific integrin alpha(IIb)beta(3), inhibits outside-in signaling through this receptor.  A survey of several protein kinases revealed that Thr-753 was avidly phosphorylated by PDK1 and Akt/PKB in vitro.

AKT1 (RAC-alpha serine/threonine-protein kinase) down-regulates the activity of [this protein] by phosphorylation at Thr779 (LYKEATStFTNITYR).
  Evidence (PMID 10896934; Homo sapiens, blood platelet): A survey of several protein kinases revealed that Thr-753 was avidly phosphorylated by PDK1 and Akt/PKB in vitro. These observations suggest that activation of PDK1 and/or Akt/PKB in platelets may modulate the binding activity and/or specificity of beta(3) for signaling molecules.

PDK1 ([Pyruvate dehydrogenase (acetyl-transferring)] kinase isozyme 1, mitochondrial) down-regulates the activity of [this protein] by phosphorylation at Thr779 (LYKEATStFTNITYR).
  Evidence (PMID 10896934; in vitro): PDK1 specifically phosphorylates Thr-753 in 3. Our data argue that phosphorylation of Thr-753, which is conserved in many subunits, reduces the ability of PTB-containing proteins to bind the NXX(pY) motif in 3.

PDPK1 (3-phosphoinositide-dependent protein kinase 1) down-regulates the activity of [this protein] by phosphorylation at Thr779 (LYKEATStFTNITYR).
  Evidence (PMID 10896934; in vitro): PDK1 specifically phosphorylates Thr-753 in 3. Our data argue that phosphorylation of Thr-753, which is conserved in many subunits, reduces the ability of PTB-containing proteins to bind the NXX(pY) motif in 3.

SRC (Proto-oncogene tyrosine-protein kinase Src) down-regulates the activity of [this protein] by phosphorylation at Tyr785 (STFTNITyRGT), Tyr773 (DTANNPLyKEATSTF).
  Evidence (PMID 11723131; Homo sapiens): The phosphorylation level of beta(3) integrin was modulated using a temperature-sensitive v-Src kinase. Increased beta(3) phosphorylation abolished alpha(v)beta(3)- but not alpha(5)beta(1)-mediated adhesion to fibronectin. Thus, phosphorylation of the cytoplasmic domain of beta(3) is a negative regulator of alpha(v)beta(3)-fibronectin binding strength.

Regulated entity: ITGB3
Identifier: P05106
Protein name: Integrin beta-3